MNXR167698: reaction in the MetaNetX namespace

Reaction: reduced [NADPH--hemoprotein reductase] + dodecanoate + O2 = oxidized [NADPH--hemoprotein reductase] + 11-hydroxydodecanoate + H2O
Not balanced or not checked.
Compounds:
- reduced [NADPH--hemoprotein reductase] (MNXM1090405; rheaG:11964)
- dodecanoate (MNXM402; chebi:18262), C12H23O2, charge -1, SMILES CCCCCCCCCCCC(=O)[O-]
- O2 (MNXM735438; chebi:15379), O2, charge 0, SMILES O=O
- oxidized [NADPH--hemoprotein reductase] (MNXM1090406; rheaG:11965)
- 11-hydroxydodecanoate (MNXM22530; chebi:76628), C12H23O3, charge -1, SMILES CC(O)CCCCCCCCCC(=O)[O-]
- H2O (WATER; mnx:WATER), H2O, charge 0, SMILES [H]O[H]

The same reaction in each source database:
- Rhea 39751: dodecanoate + reduced [NADPH--hemoprotein reductase] + O2 = 11-hydroxydodecanoate + oxidized [NADPH--hemoprotein reductase] + H2O + H(+)
